RHEA:63056: 3 malonyl-CoA + acetyl-CoA + S-adenosyl-L-methionine + H(+) = 5-methylorsellinate + S-adenosyl-L-homocysteine + 3 CO2 + 4 CoA

Left side:
- 3 x malonyl-CoA [malonyl-CoA(5−)]: CHEBI:57384; formula C24H33N7O19P3S, charge -5; SMILES CC(C)(COP(=O)([O-])OP(=O)([O-])OC[C@H]1O[C@@H](n2cnc3c(N)ncnc32)[C@H](O)[C@@H]1OP(=O)([O-])[O-])[C@@H](O)C(=O)NCCC(=O)NCCSC(=O)CC(=O)[O-]
- acetyl-CoA [acetyl-CoA(4−)]: CHEBI:57288; formula C23H34N7O17P3S, charge -4; SMILES CC(=O)SCCNC(=O)CCNC(=O)[C@H](O)C(C)(C)COP(=O)([O-])OP(=O)([O-])OC[C@H]1O[C@@H](n2cnc3c(N)ncnc32)[C@H](O)[C@@H]1OP(=O)([O-])[O-]
- S-adenosyl-L-methionine [S-adenosyl-L-methionine zwitterion]: CHEBI:59789; formula C15H23N6O5S, charge 1; SMILES C[S+](CC[C@H]([NH3+])C(=O)[O-])C[C@H]1O[C@@H](n2cnc3c(N)ncnc32)[C@H](O)[C@@H]1O
- H(+) [hydron]: CHEBI:15378; formula H, charge 1; SMILES [H+]
Right side:
- 5-methylorsellinate: CHEBI:146172; formula C9H9O4, charge -1; SMILES Cc1c(O)cc(O)c(C(=O)[O-])c1C
- S-adenosyl-L-homocysteine [S-adenosyl-L-homocysteine zwitterion]: CHEBI:57856; formula C14H20N6O5S, charge 0; SMILES Nc1ncnc2c1ncn2[C@@H]1O[C@H](CSCC[C@H]([NH3+])C(=O)[O-])[C@@H](O)[C@H]1O
- 3 x CO2 [carbon dioxide]: CHEBI:16526; formula CO2, charge 0; SMILES O=C=O
- 4 x CoA [coenzyme A(4−)]: CHEBI:57287; formula C21H32N7O16P3S, charge -4; SMILES CC(C)(COP(=O)([O-])OP(=O)([O-])OC[C@H]1O[C@@H](n2cnc3c(N)ncnc32)[C@H](O)[C@@H]1OP(=O)([O-])[O-])[C@@H](O)C(=O)NCCC(=O)NCCS
Reaction SMILES (left to right): CC(C)(COP(=O)([O-])OP(=O)([O-])OC[C@H]1O[C@@H](N2C=NC3=C2N=CN=C3N)[C@H](O)[C@@H]1OP(=O)([O-])[O-])[C@@H](O)C(=O)NCCC(=O)NCCSC(=O)CC(=O)[O-].CC(C)(COP(=O)([O-])OP(=O)([O-])OC[C@H]1O[C@@H](N2C=NC3=C2N=CN=C3N)[C@H](O)[C@@H]1OP(=O)([O-])[O-])[C@@H](O)C(=O)NCCC(=O)NCCSC(=O)CC(=O)[O-].CC(C)(COP(=O)([O-])OP(=O)([O-])OC[C@H]1O[C@@H](N2C=NC3=C2N=CN=C3N)[C@H](O)[C@@H]1OP(=O)([O-])[O-])[C@@H](O)C(=O)NCCC(=O)NCCSC(=O)CC(=O)[O-].CC(=O)SCCNC(=O)CCNC(=O)[C@H](O)C(C)(C)COP(=O)([O-])OP(=O)([O-])OC[C@H]1O[C@@H](N2C=NC3=C2N=CN=C3N)[C@H](O)[C@@H]1OP(=O)([O-])[O-].C[S+](CC[C@H]([NH3+])C(=O)[O-])C[C@H]1O[C@@H](N2C=NC3=C2N=CN=C3N)[C@H](O)[C@@H]1O.[H+]>>CC1=C(O)C=C(O)C(C(=O)[O-])=C1C.NC1=NC=NC2=C1N=CN2[C@@H]1O[C@H](CSCC[C@H]([NH3+])C(=O)[O-])[C@@H](O)[C@H]1O.O=C=O.O=C=O.O=C=O.CC(C)(COP(=O)([O-])OP(=O)([O-])OC[C@H]1O[C@@H](N2C=NC3=C2N=CN=C3N)[C@H](O)[C@@H]1OP(=O)([O-])[O-])[C@@H](O)C(=O)NCCC(=O)NCCS.CC(C)(COP(=O)([O-])OP(=O)([O-])OC[C@H]1O[C@@H](N2C=NC3=C2N=CN=C3N)[C@H](O)[C@@H]1OP(=O)([O-])[O-])[C@@H](O)C(=O)NCCC(=O)NCCS.CC(C)(COP(=O)([O-])OP(=O)([O-])OC[C@H]1O[C@@H](N2C=NC3=C2N=CN=C3N)[C@H](O)[C@@H]1OP(=O)([O-])[O-])[C@@H](O)C(=O)NCCC(=O)NCCS.CC(C)(COP(=O)([O-])OP(=O)([O-])OC[C@H]1O[C@@H](N2C=NC3=C2N=CN=C3N)[C@H](O)[C@@H]1OP(=O)([O-])[O-])[C@@H](O)C(=O)NCCC(=O)NCCS
Status: approved, chemically balanced.

Enzymes curated in Swiss-Prot (4 proteins, 3 organisms):
- Aspergillus terreus (strain NIH 2624 / FGSC A1156): ATEG_03629, 5-methylorsellinic acid synthase (Q0CRQ5; physiological direction left-to-right; experimental; PMID:24412543, PMID:31908094)
- Penicillium brevicompactum: mpaC', Non-reducing polyketide synthase mapC' (A0A0B5KU17; physiological direction left-to-right; experimental; PMID:31209052); mpaC, Non-reducing polyketide synthase mapC (F1DBA9; physiological direction left-to-right; experimental; PMID:21398493)
- Penicillium roqueforti (strain FM164): mpaC, Non-reducing polyketide synthase mapC (W6QL47; physiological direction left-to-right; by similarity)

Literature: PMID:24412543, PMID:21398493
